Organism: Doryteuthis pealeii (Longfin inshore squid) (Loligo pealeii)

Sub-pathway: pyruvate from D-glyceraldehyde 3-phosphate
Step 4 of 5: Enolase, UniProt O02654, EC 4.2.1.11
  (2R)-2-phosphoglycerate = phosphoenolpyruvate + H2O [RHEA:10164]
  Cofactors: Mg(2+)
  Location: Cytoplasm

Pathway: glycolysis (carbohydrate degradation) in Doryteuthis pealeii (Longfin inshore squid) (Loligo pealeii).
